Pathway figure: Correction: De Novo Characterization of the Spleen Transcriptome of the Large Yellow Croaker (Pseudosciaena crocea) and Analysis of the Immune Relevant Genes and Pathways Involved in the Antiviral Response
Paper: Correction: De Novo Characterization of the Spleen Transcriptome of the Large Yellow Croaker (Pseudosciaena crocea) and Analysis of the Immune Relevant Genes and Pathways Involved in the Antiviral Response. . PLoS One. 2014;9(6):e101069. PMC4069163, Figure 6
Candidate Homo sapiens genes, from OCR of the figure and alias matching: CTLA4, INTU, LCK, CD48, CBL, FYN, ZAP70, CD38, LAT, ITK, GRB2, CDK4, BCL10, ICOS, CD28

Caption: Genes that were identified from the transcriptome of the large yellow croaker spleen are shown in green. White denotes genes that were not identified in the transcriptome analysis.
